EC 3.5.1.5: urease (BRENDA) (part 8 of 10)
Reaction: Urea + H2O = CO2 + 2 NH3

Protein in Limosilactobacillus reuteri: studied in [Kakimoto 1990, Krajewska 2009]; B3XPZ2, B3XPZ3, B3XPZ4 (B3XPZ2: subunit alpha; the sequence of urease gene cluster ureABCEFGD in Lactobacillus reuteri CICC6124 is identical to that of the strain Lactobacillus reuteri 100-23; B3XPZ3: subunit beta; the sequence of urease gene cluster ureABCEFGD in Lactobacillus reuteri CICC6124 is identical to that of the strain Lactobacillus reuteri 100-23; B3XPZ4: subunit gamma; the sequence of urease gene cluster ureABCEFGD in Lactobacillus reuteri CICC6124 is identical to that of the strain Lactobacillus reuteri 100-23) [Yang 2014]
Natural substrates and products in Limosilactobacillus reuteri: by incubating the enzyme (50 U/L) at 20°C for 60 h, about 95.8% of urea in rice wine is removed [Yang 2014]; urea + H2O -> CO2 + 2 NH3 [Yang 2014]
Substrates and products in Limosilactobacillus reuteri: urea + H2O -> CO2 + NH3 [Kakimoto 1990, Krajewska 2009]
KM in Limosilactobacillus reuteri: 2.8 mM for Urea (pH 2, temperature not specified in the publication) [Krajewska 2009]
Specific activity in Limosilactobacillus reuteri: 290 µmol/min/mg (pH 2, temperature not specified in the publication) [Krajewska 2009]; 354 µmol/min/mg (purified recombinnat enzyme, pH 3.0, 70°C) [Yang 2014]
Subunits in Limosilactobacillus reuteri: trimer (1 * 67000, alpha-subunit, + 1 * 14200, beta-subunit, + 1 * 11100, gamma-subunit, SDS-PAGE) [Yang 2014]
Molecular weight in Limosilactobacillus reuteri: 220000 Da (gel filtration) [Kakimoto 1990]; 11100 Da (1 * 67000, alpha-subunit, + 1 * 14200, beta-subunit, + 1 * 11100, gamma-subunit, SDS-PAGE) [Yang 2014]; 14200 Da (1 * 67000, alpha-subunit, + 1 * 14200, beta-subunit, + 1 * 11100, gamma-subunit, SDS-PAGE) [Yang 2014]; 67000 Da (1 * 67000, alpha-subunit, + 1 * 14200, beta-subunit, + 1 * 11100, gamma-subunit, SDS-PAGE) [Yang 2014]
pH optimum in Limosilactobacillus reuteri: 2 [Kakimoto 1990, Krajewska 2009]; 3 [Yang 2014]
Temperature optimum in Limosilactobacillus reuteri: 65 °C [Kakimoto 1990]; 70 °C [Yang 2014]
pH stability in Limosilactobacillus reuteri: 3-6 (the purified recombinant enzyme is stable at pH 3.0-6.0 at temperatures below 50°C) [Yang 2014]
Thermal stability in Limosilactobacillus reuteri: 60 °C (pH 4, 30 min, stable below) [Kakimoto 1990]; 36 °C (the purified recombinant enzyme is stable at pH 3.0-6.0 at temperatures below 50°C) [Yang 2014]
Organic solvents in Limosilactobacillus reuteri: Ethanol (purified recombinant enzyme, about 90% residual activity remains in the presence of 15% ethanol) [Yang 2014]
Cloning in Limosilactobacillus reuteri: gene ureA, encoded in gene cluster ureABCEFGD, cloning in Escherichia coli strain DH5alpha, recombinnat expression in Lactobacillus lactis NZ9000, Lactobacillus lactis NZ3900, and Lactobacillus plantarum CICC6002. Optimization of cultivation process for enhancing production of the recombinant acid urease, overview [Yang 2014]; gene ureB, encoded in gene cluster ureABCEFGD, cloning in Escherichia coli strain DH5alpha, recombinnat expression in Lactobacillus lactis NZ9000, Lactobacillus lactis NZ3900, and Lactobacillus plantarum CICC6002. Optimization of cultivation process for enhancing production of the recombinant acid urease, overview [Yang 2014]; gene ureC, encoded in gene cluster ureABCEFGD, cloning in Escherichia coli strain DH5alpha, recombinnat expression in Lactobacillus lactis NZ9000, Lactobacillus lactis NZ3900, and Lactobacillus plantarum CICC6002. Optimization of cultivation process for enhancing production of the recombinant acid urease, overview [Yang 2014]
Purification in Limosilactobacillus reuteri: recombinant enzyme from Lactobacilli by anion exchange and hydrophobic interaction chromatography, ultrafiltration and another, different step of anion exchange chromatography [Yang 2014]
Application in Limosilactobacillus reuteri: nutrition (elimination of the urea in alcoholic beverages) [Kakimoto 1990]; food industry (use of recombinant acid urease for enzymatic degradation of urea in rice wine. Ethylcarbamate, a carcinogenic compound, is formed from urea and ethanol in rice wine, therefore enzymatic elimination of urea is always attractive) [Yang 2014]
Names used in Limosilactobacillus reuteri: urease [Krajewska 2009]; acid urease [Yang 2014]

Protein in Providencia rettgeri: studied in [Krajewska 2009]; A0A1U8X5K7 [Zhang 2016, Liu 2017]
Natural substrates and products in Providencia rettgeri: the enzyme exhibits not only urease activity, but also urethanase (EC 3.5.1.75) activity [Zhang 2016, Liu 2017]; urea + H2O -> CO2 + 2 NH3 [Zhang 2016, Liu 2017]
Substrates and products in Providencia rettgeri: urea + H2O -> CO2 + NH3 [Krajewska 2009]
Metals and ions in Providencia rettgeri: Ni2+ (Ni2+ is essential to urease activation, best at 0.5 mM. Urease is inhibited at high concentration of Ni2+) [Liu 2017]
Inhibitors (-) in Providencia rettgeri: ethanol (50% inhibition at 30% v/v) [Liu 2017]; Ni2+ (Ni2+ is essential to urease activation, best at 0.5 mM. Urease is inhibited at high concentration of Ni2+) [Liu 2017]
KM in Providencia rettgeri: 10.5 mM for Urea (pH 7.5, temperature not specified in the publication) [Krajewska 2009]
Specific activity in Providencia rettgeri: 60.6 µmol/min/mg (pH 7.5, temperature not specified in the publication) [Krajewska 2009]; 13.4 µmol/min/mg (purified enzyme, urease activity, pH 4.5, 37°C) [Zhang 2016]; 10.7 µmol/min/mg (purified recombinant apoenzyme, urease activity, pH 4.5, temperature not specified in the publication) [Liu 2017]
Variants in Providencia rettgeri: crosslinked enzyme aggregates of Providencia rettgeri urease (PRU-CLEAs) are prepared using genipin as crosslinking agent, method, overview. Optimal at 0.3 g/l of bovine serum albumin. The aggregates remove urea, but the treatment with PRU-CLEAs reveals no significant change of volatile flavor substances in Chinese rice wine. By using urea as the substrate, the values of Km and Vmax of free urease from Providencia rettgeri JN-B815 are estimated to be 5.99 mmol/l and 840 nmol/min, while those of immobilized urease are 13.54 mmol/l and 940 nmol/min, respectively. By using urethane as the substrate, the Km and Vmax value of free urethanase are determined to be 183.82 mmol/l and 970 nmol/min, while those of immobilized enzyme are 705.78 mmol/l and 650 nmol/min, respectively [Zhang 2016]
Subunits in Providencia rettgeri: x * 61570, SDS-PAGE [Zhang 2016]
pH optimum in Providencia rettgeri: 7.5 [Krajewska 2009]; 4.5 (assay at) [Zhang 2016]; 4.5 (recombinant enzyme) [Liu 2017]
pH range in Providencia rettgeri: 3-8.5 (activity range, recombinant enzyme, profile overview) [Liu 2017]
Temperature optimum in Providencia rettgeri: 37 °C (assay at) [Zhang 2016, Liu 2017]
Cloning in Providencia rettgeri: gene ureC, functional recombinant expression of His-tagged enzyme from operon ureABC in Escherichia coli strain BL21(DE3) in inclusion bodies [Liu 2017]
Purification in Providencia rettgeri: native urease 2.9fold by ethanol precipitation, and anion exchange chromatography [Zhang 2016]; recombinant His-tagged enzyme, refolded from Escherichia coli strain BL21(DE3) inclusion bodies, 1.75fold by nickel affinity chromatography [Liu 2017]
Renaturation in Providencia rettgeri: recombinant His-tagged enzyme is solubilized and refolded from Escherichia coli strain BL21(DE3) inclusion bodies. Secondary structure analysis of renatured recombinant urease [Liu 2017]
Names used in Providencia rettgeri: urease [Krajewska 2009]; acid urease [Zhang 2016, Liu 2017]; also see for EC 3.5.1.75 [Zhang 2016, Liu 2017]; UreC [Zhang 2016, Liu 2017]

Protein in Bos taurus: studied in [Mahadevan 1977]
Substrates and products in Bos taurus: urea + H2O -> CO2 + NH3 [Mahadevan 1977]
Activators (+) in Bos taurus: EDTA (slight stimulation) [Mahadevan 1977]
Inhibitors (-) in Bos taurus: Acetohydroxamate (reversible) [Mahadevan 1977]; Ba2+ [Mahadevan 1977]; Ca2+ [Mahadevan 1977]; Cd2+ [Mahadevan 1977]; Cu2+ [Mahadevan 1977]; Hg2+ [Mahadevan 1977]; Hydroxyurea (reversible) [Mahadevan 1977]; Mg2+ [Mahadevan 1977]; Mn2+ [Mahadevan 1977]; NEM (0.1 mM, complete inhibition) [Mahadevan 1977]; Ni2+ [Mahadevan 1977]; p-chloromercuribenzene sulfonate (0.1 mM, complete inhibition) [Mahadevan 1977]; Sr2+ [Mahadevan 1977]; Zn2+ [Mahadevan 1977]
KM in Bos taurus: 0.83 mM for Urea [Mahadevan 1977]
Specific activity in Bos taurus: 59.9 µmol/min/mg [Mahadevan 1977]
Source tissue in Bos taurus: rumen [Mahadevan 1977]
Molecular weight in Bos taurus: 125000 Da (gel filtration) [Mahadevan 1977]; 130000 Da (sucrose density gradient centrifugation) [Mahadevan 1977]; 135000 Da (non-denaturing PAGE) [Mahadevan 1977]
pH optimum in Bos taurus: 8 [Mahadevan 1977]
pH range in Bos taurus: 7-8.5 (pH 7.0: 52% of maximal activity, pH 8.5: 42% of maximal activity) [Mahadevan 1977]
Stability in Bos taurus: dithiothreitol, 50 mM, stabilizes [Mahadevan 1977]

Protein in Brucella suis bv. 1: ureB2 (Q8FZW3) (urease subunit beta 2) [Contreras-Rodriguez 2008]
Substrates and products in Brucella suis bv. 1: urea + H2O -> CO2 + 2 NH3 [Contreras-Rodriguez 2008]
Inhibitors (-) in Brucella suis bv. 1: Acetohydroxamic acid [Contreras-Rodriguez 2008]; Hydroxyurea [Contreras-Rodriguez 2008]; Thiourea [Contreras-Rodriguez 2008]
Ki in Brucella suis bv. 1: 0.77 mM for Acetohydroxamic acid (competitive) [Contreras-Rodriguez 2008]; 1.04 mM for Hydroxyurea (competitive) [Contreras-Rodriguez 2008]; 26.12 mM for Thiourea (competitive) [Contreras-Rodriguez 2008]
KM in Brucella suis bv. 1: 5.6 mM for Urea (by hyperbolic regression, Lineweaver-Burk: 5.24 mM) [Contreras-Rodriguez 2008]
Specific activity in Brucella suis bv. 1: 540 µmol/min/mg [Contreras-Rodriguez 2008]
Subunits in Brucella suis bv. 1: x * 61054 + x * 11377 + x * 11129, calculated from sequence [Contreras-Rodriguez 2008]; x * 66000 + x * 15500 + x * 14000, SDS-PAGE [Contreras-Rodriguez 2008]
Molecular weight in Brucella suis bv. 1: 11129 Da (x * 61054 + x * 11377 + x * 11129, calculated from sequence) [Contreras-Rodriguez 2008]; 11377 Da (x * 61054 + x * 11377 + x * 11129, calculated from sequence) [Contreras-Rodriguez 2008]; 14000 Da (x * 66000 + x * 15500 + x * 14000, SDS-PAGE) [Contreras-Rodriguez 2008]; 15500 Da (x * 66000 + x * 15500 + x * 14000, SDS-PAGE) [Contreras-Rodriguez 2008]; 61054 Da (x * 61054 + x * 11377 + x * 11129, calculated from sequence) [Contreras-Rodriguez 2008]; 66000 Da (x * 66000 + x * 15500 + x * 14000, SDS-PAGE) [Contreras-Rodriguez 2008]; 130000-135000 Da (gel filtration) [Contreras-Rodriguez 2008]; 157000 Da (nondenaturing PAGE) [Contreras-Rodriguez 2008]
pH optimum in Brucella suis bv. 1: 7.3 [Contreras-Rodriguez 2008]
pH range in Brucella suis bv. 1: 6-8 [Contreras-Rodriguez 2008]
Temperature optimum in Brucella suis bv. 1: 28-35 °C [Contreras-Rodriguez 2008]
Temperature range in Brucella suis bv. 1: 10-45 °C [Contreras-Rodriguez 2008]
pI in Brucella suis bv. 1: 5 [Contreras-Rodriguez 2008]
Names used in Brucella suis bv. 1: urease [Contreras-Rodriguez 2008]

Protein in Staphylococcus saprophyticus: studied in [Schaefer 1994, Krajewska 2009]
Substrates and products in Staphylococcus saprophyticus: urea + H2O -> CO2 + NH3 [Schaefer 1994, Krajewska 2009]
Metals and ions in Staphylococcus saprophyticus: Nickel (enzyme contains 4.09 atoms of nickel per molecule) [Schaefer 1994]
Inhibitors (-) in Staphylococcus saprophyticus: Acetohydroxamate [Schaefer 1994]; Phenylurea (weak non-competitive) [Schaefer 1994]; Semicarbazide (competitive) [Schaefer 1994]; Urea (competitive) [Schaefer 1994]
KM in Staphylococcus saprophyticus: 9.5 mM for Urea [Schaefer 1994]; 9.5 mM for Urea (pH 6, temperature not specified in the publication) [Krajewska 2009]
Specific activity in Staphylococcus saprophyticus: 1979 µmol/min/mg [Schaefer 1994]; 1979 µmol/min/mg (pH 6, temperature not specified in the publication) [Krajewska 2009]
Subunits in Staphylococcus saprophyticus: dodecamer (alpha4beta4gamma4, 4 * 72400 + 4 * 20400, + 4 * 13900, SDS-PAGE) [Schaefer 1994]; trimer ((alpha beta gamma)4 trimer, method not specified) [Krajewska 2009]
Molecular weight in Staphylococcus saprophyticus: 13900 Da (alpha4beta4gamma4, 4 * 72400 + 4 * 20400, + 4 * 13900, SDS-PAGE) [Schaefer 1994]; 20400 Da (alpha4beta4gamma4, 4 * 72400 + 4 * 20400, + 4 * 13900, SDS-PAGE) [Schaefer 1994]; 72400 Da (alpha4beta4gamma4, 4 * 72400 + 4 * 20400, + 4 * 13900, SDS-PAGE) [Schaefer 1994]; 420000 Da (non-denaturing PAGE) [Schaefer 1994]; 20400 Da (beta subunit, method not specified) [Krajewska 2009]; 72400 Da (alpha subunit, method not specified) [Krajewska 2009]; 113900 Da (gamma subunit, method not specified) [Krajewska 2009]
pH optimum in Staphylococcus saprophyticus: 6 (in citrate buffer) [Schaefer 1994]; 7 (in citrate buffer) [Schaefer 1994]; 6 [Krajewska 2009]
Temperature optimum in Staphylococcus saprophyticus: 55 °C [Schaefer 1994]
Names used in Staphylococcus saprophyticus: urease [Krajewska 2009]

Protein in Mycobacterium tuberculosis: studied in [Clemens 1995, Lin 2012]
Natural substrates and products in Mycobacterium tuberculosis: urea + H2O -> ? (expression increases 10fold upon nitrogen deprivation, the enzyme is involved in nitrogen aquisition by the bacterium) [Clemens 1995]
Substrates and products in Mycobacterium tuberculosis: urea + H2O -> CO2 + NH3 [Clemens 1995]; urea + H2O -> CO2 + 2 NH3 [Lin 2012]
Metals and ions in Mycobacterium tuberculosis: Nickel (contains about 6 Ni2+ ions per urease molecule) [Clemens 1995]; Nickel (nickel metalloenzyme) [Clemens 1995]
Inhibitors (-) in Mycobacterium tuberculosis: Acetohydroxamate [Clemens 1995]; EDTA (no inhibition) [Clemens 1995]; Hydroxyurea [Clemens 1995]; NEM [Clemens 1995]; phenylphosphoramidate [Clemens 1995]
KM in Mycobacterium tuberculosis: 0.3 mM for Urea [Clemens 1995]
Specific activity in Mycobacterium tuberculosis: 101 µmol/min/mg [Clemens 1995]
Function in Mycobacterium tuberculosis: metabolism (nitrogen metabolism, could be crucial for the pathogen's survival in nutrient-limited microenvironments where urea is the sole nitrogen source) [Lin 2012]
Subunits in Mycobacterium tuberculosis: x + 11000 + x * 11000 + x * 62000, SDS-PAGE [Clemens 1995]
Molecular weight in Mycobacterium tuberculosis: 11000 Da (x + 11000 + x * 11000 + x * 62000, SDS-PAGE) [Clemens 1995]; 62000 Da (x + 11000 + x * 11000 + x * 62000, SDS-PAGE) [Clemens 1995]; 185000 Da (gel filtration) [Clemens 1995]
pH optimum in Mycobacterium tuberculosis: 7.2 [Clemens 1995]
pH range in Mycobacterium tuberculosis: 5.5-8 (pH 5.5: about 55% of maximal activity, pH 8.0: about 65% of maximal activity) [Clemens 1995]
Thermal stability in Mycobacterium tuberculosis: 60 °C (30 min, stable up to) [Clemens 1995]
Stability in Mycobacterium tuberculosis: resistant to denaturation by 4 M urea [Clemens 1995]
Cloning in Mycobacterium tuberculosis: urease gene cluster [Clemens 1995]
Names used in Mycobacterium tuberculosis: urease [Lin 2012]

Protein in Enterobacter sp.: R-SYB082 [Yang 2010]
Substrates and products in Enterobacter sp.: urea + H2O -> CO2 + NH3 [Yang 2010]; urea + H2O -> CO2 + 2 NH3 [Yang 2010]
KM in Enterobacter sp.: 0.0195 mM for Urea [Yang 2010]; 0.0195 mM for Urea (35°C, pH 4.5) [Yang 2010]
Specific activity in Enterobacter sp.: 101.7 µmol/min/mg [Yang 2010]; 109 µmol/min/mg [Yang 2010]
Subunits in Enterobacter sp.: hexamer (6 * 72000, SDS-PAGE) [Yang 2010]; homohexamer (6 * 72000, SDS-PAGE) [Yang 2010]
Molecular weight in Enterobacter sp.: 72000 Da (6 * 72000, SDS-PAGE) [Yang 2010]; 430000 Da (gel filtration) [Yang 2010]
pH optimum in Enterobacter sp.: 4.5 [Yang 2010]
pH range in Enterobacter sp.: 3-7 (pH 3.0: about 65% of maximal activity, pH 7.0: anout 75% of maximal activity) [Yang 2010]
Temperature optimum in Enterobacter sp.: 35 °C [Yang 2010]
Temperature range in Enterobacter sp.: 25-75 °C (25°C: about 80% of maximal activity, 75°C: about 45% of maximal activity) [Yang 2010]
pH stability in Enterobacter sp.: 4-6 [Yang 2010]; 4-6 (35°C, 30 min, stable) [Yang 2010]
Thermal stability in Enterobacter sp.: 30 °C (30 min, stable) [Yang 2010]; 50 °C (very stable below 50°C) [Yang 2010]; 55 °C (30 min, 15% loss of activity) [Yang 2010]; 60 °C (30 min, about 25% loss of activity) [Yang 2010]; 70 °C (30 min, about 55% loss of activity) [Yang 2010]
Application in Enterobacter sp.: food industry (the enzyme is applicable to elimination of urea in Chinese rice wine) [Yang 2010]
Names used in Enterobacter sp.: urease [Yang 2010]

Protein in Ureaplasma urealyticum: studied in [Stemke 1987, Eng 1986, Krajewska 2009]
Substrates and products in Ureaplasma urealyticum: urea + H2O -> CO2 + NH3 [Stemke 1987, Eng 1986, Krajewska 2009]
KM in Ureaplasma urealyticum: 2.5 mM for Urea [Eng 1986]; 2.5 mM for Urea (pH 6.9, temperature not specified in the publication) [Krajewska 2009]
Specific activity in Ureaplasma urealyticum: 180000 µmol/min/mg (pH 6.9, temperature not specified in the publication) [Krajewska 2009]
Function in Ureaplasma urealyticum: physiological function (ureolytic bacterium responsible for the formation of urinary stones in human) [Krajewska 2009]
Subunits in Ureaplasma urealyticum: hexamer (or pentamer, x * 64000 + x * 66000, SDS-PAGE) [Stemke 1987]; pentamer (or hexamer, x * 64000 + x * 66000, SDS-PAGE) [Stemke 1987]; x * 179000, SDS-PAGE and treatment with 6.4 mM mercaptoethanol [Eng 1986]; x * 174000 + x * 179000, SDS-PAGE [Eng 1986]
Molecular weight in Ureaplasma urealyticum: 64000 Da (or hexamer, x * 64000 + x * 66000, SDS-PAGE) [Stemke 1987]; 64000 Da (or pentamer, x * 64000 + x * 66000, SDS-PAGE) [Stemke 1987]; 66000 Da (or hexamer, x * 64000 + x * 66000, SDS-PAGE) [Stemke 1987]; 66000 Da (or pentamer, x * 64000 + x * 66000, SDS-PAGE) [Stemke 1987]; 174000 Da (x * 174000 + x * 179000, SDS-PAGE) [Eng 1986]; 179000 Da (x * 179000, SDS-PAGE and treatment with 6.4 mM mercaptoethanol) [Eng 1986]; 179000 Da (x * 174000 + x * 179000, SDS-PAGE) [Eng 1986]; 380000 Da (non-denaturing PAGE) [Eng 1986]
pH optimum in Ureaplasma urealyticum: 7.2-7.5 [Eng 1986]
pH range in Ureaplasma urealyticum: 6.9-7.5 (optimal activity) [Krajewska 2009]
Storage in Ureaplasma urealyticum: 4°C, sodium phosphate buffer, pH 7.2, 1% bovine serum albumin, stable for 20 days [Stemke 1987]
Names used in Ureaplasma urealyticum: urease [Krajewska 2009]

Protein in Limosilactobacillus fermentum: studied in [Kakimoto 1990, Yoshizawa 1988, Fidaleo 2006, Andrich 2010, Krajewska 2009]
Substrates and products in Limosilactobacillus fermentum: urea + H2O -> CO2 + NH3 [Kakimoto 1990, Andrich 2010, Krajewska 2009]; urea + H2O -> ammonia + CO2 [Yoshizawa 1988]
KM in Limosilactobacillus fermentum: 2.7 mM for Urea (pH 2, temperature not specified in the publication) [Krajewska 2009]
Specific activity in Limosilactobacillus fermentum: the specific activity of a whole cell acid urease preparation is assessed in model wine solutions at different levels of malic and lactic acids, metabisulfite, ethanol, and pH by performing a central composite design [Fidaleo 2006]; 0.647 µmol/min/mg (20°C, pH 4) [Andrich 2010]; 220 µmol/min/mg (pH 2, temperature not specified in the publication) [Krajewska 2009]
Molecular weight in Limosilactobacillus fermentum: 220000 Da (gel filtration) [Kakimoto 1990]
pH optimum in Limosilactobacillus fermentum: 2 [Kakimoto 1990, Krajewska 2009]; 4 (assay at) [Andrich 2010]
pH range in Limosilactobacillus fermentum: 4-4.5 [Yoshizawa 1988]
Temperature optimum in Limosilactobacillus fermentum: 65 °C [Kakimoto 1990]; 20 °C (assay at) [Andrich 2010]
Temperature range in Limosilactobacillus fermentum: 10-15 °C [Yoshizawa 1988]
pH stability in Limosilactobacillus fermentum: 3-8 (37°C, 30 min, stable) [Kakimoto 1990]; 3-9 (37°C, 30 min, stable) [Kakimoto 1990]
Thermal stability in Limosilactobacillus fermentum: 60 °C (pH 4, 30 min, stable below) [Kakimoto 1990]
Application in Limosilactobacillus fermentum: nutrition (elimination of the urea in alcoholic beverages) [Kakimoto 1990]; synthesis (production of ammonia) [Yoshizawa 1988]; biotechnology (in food industry immobilisation of acid urease on an inert carrier has the potential advantages of significant cost savings, improved stability or resistance to shear or inhibitory compound inactivation. Purified acid urease preparation is covalently immobilised onto biocompatible porous chitosan beads of different size. The kinetics of urea degradation in a model wine solution using this biocatalyst is of the pseudofirst order with respect to the urea concentration in the liquid bulk, the apparent pseudo-first order kinetic rate constant ranging from about two thirds to one fifth of that pertaining to free acid urease) [Andrich 2010]
Names used in Limosilactobacillus fermentum: acid urease [Fidaleo 2006]; urease [Andrich 2010, Krajewska 2009]

Protein in Staphylococcus leei: studied in [Jin 2004, Krajewska 2009]
Substrates and products in Staphylococcus leei: urea + H2O -> CO2 + NH3 [Jin 2004, Krajewska 2009]
KM in Staphylococcus leei: 1.66 mM for Urea (pH 6.8, 37°C) [Jin 2004]; 1.66 mM for Urea (pH and temperature not specified in the publication) [Krajewska 2009]
Specific activity in Staphylococcus leei: 730 µmol/min/mg [Jin 2004]; 730 µmol/min/mg (pH and temperature not specified in the publication) [Krajewska 2009]
Subunits in Staphylococcus leei: pentadecamer ((alpha,beta,gamma)5, 5 * 65000 + 5 * 21000 + 5 * 12000, SDS-PAGE) [Jin 2004]; trimer ((alpha beta gamma)5 trimer. Method not specified) [Krajewska 2009]
Molecular weight in Staphylococcus leei: 12000 Da ((alpha,beta,gamma)5, 5 * 65000 + 5 * 21000 + 5 * 12000, SDS-PAGE) [Jin 2004]; 21000 Da ((alpha,beta,gamma)5, 5 * 65000 + 5 * 21000 + 5 * 12000, SDS-PAGE) [Jin 2004]; 65000 Da ((alpha,beta,gamma)5, 5 * 65000 + 5 * 21000 + 5 * 12000, SDS-PAGE) [Jin 2004]; 480000 Da (gel filtration) [Jin 2004]; 12000 Da (gamma subunit, method not specified) [Krajewska 2009]; 21000 Da (beta subunit, method not specified) [Krajewska 2009]; 65000 Da (alpha subunit, method not specified) [Krajewska 2009]
Purification in Staphylococcus leei: large-scale HPLC-based [Jin 2004]
Names used in Staphylococcus leei: urease [Krajewska 2009]

Protein in Zea mays: studied in [Davis 1984]
Substrates and products in Zea mays: urea + H2O -> CO2 + NH3 [Davis 1984]
Inhibitors (-) in Zea mays: Acetohydroxamate (10 mM, 92% inhibition) [Davis 1984]; hydroxylamine (50 mM, 31% inhibition) [Davis 1984]; Hydroxyurea (10 mM, 67% inhibition) [Davis 1984]; L-aspartyl-4-hydroxamate (50 mM, 43% inhibition) [Davis 1984]; L-glutamine (50 mM, 14% inhibition) [Davis 1984]; L-glutamyl-5-hydroxamate (50 mM, 34% inhibition) [Davis 1984]; L-Gly hydroxamate (1 mM, 94% inhibition) [Davis 1984]; Semicarbazide (50 mM, 31% inhibition) [Davis 1984]
KM in Zea mays: 0.45 mM for Urea (pH 5.5) [Davis 1984]; 0.5 mM for Urea (pH 8.8) [Davis 1984]
Source tissue in Zea mays: leaf [Davis 1984]
pH optimum in Zea mays: 5.5 (and 2 other optima at pH 7.5 and 8.8) [Davis 1984]; 7.5 (and 2 other optima at pH 5.5 and pH 8.8) [Davis 1984]; 8.8 (and 2 lower optima at pH 5.5 and pH 7.5) [Davis 1984]

Protein in Rhodobacter capsulatus: studied in [del Mar Dobao 1993]
Natural substrates and products in Rhodobacter capsulatus: urea + H2O -> ? (NH4+ inhibits urease expression) [del Mar Dobao 1993]
Substrates and products in Rhodobacter capsulatus: urea + H2O -> CO2 + NH3 [del Mar Dobao 1993]
Inhibitors (-) in Rhodobacter capsulatus: 1,10-phenanthroline (5 mM, 67% inhibition) [del Mar Dobao 1993]; cyanide (1.0 mM, 32% inhibition) [del Mar Dobao 1993]; EDTA (5 mM, 70% inhibition) [del Mar Dobao 1993]; hydroxamic acid (1.0 mM, 64% inhibition) [del Mar Dobao 1993]; p-hydroxymercuribenzoate (0.5 mM, 90% inhibition) [del Mar Dobao 1993]
KM in Rhodobacter capsulatus: 0.28 mM for Urea [del Mar Dobao 1993]
Specific activity in Rhodobacter capsulatus: 8 µmol/min/mg [del Mar Dobao 1993]
Localisation in Rhodobacter capsulatus: cytosol [del Mar Dobao 1993]
Molecular weight in Rhodobacter capsulatus: 180000 Da (sucrose density gradient centrifugation) [del Mar Dobao 1993]; 185000 Da (gel filtration) [del Mar Dobao 1993]
pH optimum in Rhodobacter capsulatus: 9 [del Mar Dobao 1993]
Temperature optimum in Rhodobacter capsulatus: 40 °C [del Mar Dobao 1993]

Protein in Pseudarthrobacter oxydans: studied in [Schneider 1984, Krajewska 2009]
Substrates and products in Pseudarthrobacter oxydans: urea + H2O -> CO2 + NH3 [Schneider 1984, Krajewska 2009]
Metals and ions in Pseudarthrobacter oxydans: Nickel (nickel metalloenzyme) [Schneider 1984]; Nickel (specifically required for ureolysis and cannot be replaced by another metal, 0.5 mol of nickel is firmly bound to 1 mol of enzyme protein) [Schneider 1984]
KM in Pseudarthrobacter oxydans: 12.5 mM for Urea [Schneider 1984]; 12.5 mM for Urea (pH 7.6, temperature not specified in the publication) [Krajewska 2009]
Specific activity in Pseudarthrobacter oxydans: 219 µmol/min/mg (pH 7.6, temperature not specified in the publication) [Krajewska 2009]
Molecular weight in Pseudarthrobacter oxydans: 242000 Da (gel filtration) [Schneider 1984]
pH optimum in Pseudarthrobacter oxydans: 7.6 [Schneider 1984, Krajewska 2009]
Temperature optimum in Pseudarthrobacter oxydans: 40 °C [Schneider 1984]
pH stability in Pseudarthrobacter oxydans: 5 (and below, nickel is irreversibly removed with concommitant loss of enzyme activity) [Schneider 1984]; 7 (in presence of 10 mM EDTA protein-nickel binding remains intact) [Schneider 1984]
Thermal stability in Pseudarthrobacter oxydans: 65 °C (stable up to) [Schneider 1984]
Names used in Pseudarthrobacter oxydans: urease [Krajewska 2009]

Protein in Streptococcus salivarius: studied in [Kakimoto 1990, Chen 1996]
Substrates and products in Streptococcus salivarius: urea + H2O -> CO2 + NH3 [Kakimoto 1990, Chen 1996]
Specific activity in Streptococcus salivarius: 1700 µmol/min/mg [Chen 1996]
Molecular weight in Streptococcus salivarius: 140000 Da (gel filtration) [Kakimoto 1990]
pH optimum in Streptococcus salivarius: 3.5 [Kakimoto 1990]; 7 [Chen 1996]
pH range in Streptococcus salivarius: 5-8 (pH 5.0: about 70% of maximal activity, pH 8.0: about 80% of maximal activity) [Chen 1996]
Temperature optimum in Streptococcus salivarius: 60 °C [Chen 1996]
Temperature range in Streptococcus salivarius: 40-80 °C (about 60% of maximal activity at 40°C and at 80°C) [Chen 1996]
pH stability in Streptococcus salivarius: 4-8 [Kakimoto 1990]
Thermal stability in Streptococcus salivarius: 40 °C (pH 4, 30 min, stable below) [Kakimoto 1990]
Cloning in Streptococcus salivarius: expression in Escherichia coli and Streptococcus gordonii DL1 [Chen 1996]
Purification in Streptococcus salivarius: recombinant enzyme from Escherichia coli [Chen 1996]
Application in Streptococcus salivarius: nutrition (elimination of the urea in alcoholic beverages) [Kakimoto 1990]

Protein in Rhizopus arrhizus: studied in [Geweely 2006]
Metals and ions in Rhizopus arrhizus: Ca2+ (enhances activity) [Geweely 2006]; Mg2+ (enhances activity) [Geweely 2006]; Mn2+ (enhances activity) [Geweely 2006]
Inhibitors (-) in Rhizopus arrhizus: Cu2+ [Geweely 2006]; Hg2+ [Geweely 2006]; K+ [Geweely 2006]; Zn2+ [Geweely 2006]
Specific activity in Rhizopus arrhizus: 112 µmol/min/mg [Geweely 2006]
Localisation in Rhizopus arrhizus: intracellular [Geweely 2006]
Subunits in Rhizopus arrhizus: x * 172000, SDS-PAGE [Geweely 2006]
Molecular weight in Rhizopus arrhizus: 172000 Da (x * 172000, SDS-PAGE) [Geweely 2006]
pH optimum in Rhizopus arrhizus: 7 [Geweely 2006]
Temperature optimum in Rhizopus arrhizus: 55 °C [Geweely 2006]

References:
[Stemke 1987] Stemke, G.W.; Robertson, J.A.; Nhan, M. Purification of urease from Ureaplasma urealyticum (1987), Can. J. Microbiol., 33, 857-862.
[Eng 1986] Eng, H.; Robertson, J.A.; Stemke, G.W. Properties of urease from Ureaplasma urealyticum: kinetics, molecular weight, and demonstration of multiple enzyme isoelectric point forms (1986), Can. J. Microbiol., 32, 487-493.
[Davis 1984] Davis, H.M.; Shih, L.M. Urease from leaves of Glycine max and Zea mays (1984), Phytochemistry, 23, 2741-2745.
[Schneider 1984] Schneider, J.; Kaltwasser, H. Urease from Arthrobacter oxydans, a nickel-containing enzyme (1984), Arch. Microbiol., 139, 355-360.
[Mahadevan 1977] Mahadevan, S.; Sauer, F.D.; Erfle, J.D. Purification and properties of urease from bovine rumen (1977), Biochem. J., 163, 495-501.
[Kakimoto 1990] Kakimoto, S.; Miyashita, H.; Sumino, Y.; Akiyama, S. Properties of acid ureases from Lactobacilus and Streptococcus strains (1990), Agric. Biol. Chem., 54, 381-386.
[del Mar Dobao 1993] del Mar Dobao, M.; Castillo, F.; Pineda, M. Characterization of urease from the phototrophic bacterium Rhodobacter capsulatus E1F1 (1993), Curr. Microbiol., 27, 119-123.
[Chen 1996] Chen, Y.Y.M.; Clancy, K.A.; Burne, R.A. Streptococcus salivarius urease: genetic and biochemical characterization and expression in a dental plaque Streptococcus (1996), Infect. Immun., 64, 585-592.
[Schaefer 1994] Schaefer, U.K.; Kaltwasser, H. Urease from Staphylococcus saprophyticus: purification, characterization and comparison to Staphylococcus xylosus urease (1994), Arch. Microbiol., 161, 393-399.
[Clemens 1995] Clemens, D.L.; Lee, B.Y.; Horwitz, M.A. Purification, characterization, and genetic analysis of Mycobacterium tuberculosis urease, a potentially critical determinant of host-pathogen interaction (1995), J. Bacteriol., 177, 5644-5652.
[Jin 2004] Jin, M.; Rosario, W.; Watler, E.; Calhoun, D.H. Development of a large-scale HPLC-based purification for the urease from Staphylococcus leei and determination of subunit structure (2004), Protein Expr. Purif., 34, 111-117.
[Yoshizawa 1988] Yoshizawa, K.; Takahashi, K. Utilization of urease for decomposition of urea in sake (1988), J. Brew. Soc. Jpn., 83, 142-150.
[Geweely 2006] Geweely, N.S. Purification and characterization of intracellular urease enzyme isolated from Rhizopus oryzae (2006), Biotechnology, 5, 358-364.
[Fidaleo 2006] Fidaleo, M.; Esti, M.; Moresi, M. Assessment of urea degradation rate in model wine solutions by acid urease from Lactobacillus fermentum (2006), J. Agric. Food Chem., 54, 6226-6235.
[Yang 2010] Yang, L.Q.; Wang, S.H.; Tian, Y.P. Purification, properties, and application of a novel acid urease from Enterobacter sp. (2010), Appl. Biochem. Biotechnol., 160, 303-313.
[Contreras-Rodriguez 2008] Contreras-Rodriguez, A.; Quiroz-Limon, J.; Martins, A.M.; Peralta, H.; Avila-Calderon, E.; Sriranganathan, N.; Boyle, S.M.; Lopez-Merino, A. Enzymatic, immunological and phylogenetic characterization of Brucella suis urease (2008), BMC Microbiol., 8, 121.
[Andrich 2010] Andrich, L.; Esti, M.; Moresi, M. Urea degradation kinetics in model wine solutions by acid urease immobilised onto chitosan-derivative beads of different sizes (2010), Enzyme Microb. Technol., 46, 397-405.
[Krajewska 2009] Krajewska, B. Ureases I. Functional, catalytic and kinetic properties: A review (2009), J. Mol. Catal. B, 59, 9-21.
[Lin 2012] Lin, W.; Mathys, V.; Ang, E.L.; Koh, V.H.; Martinez Gomez, J.M.; Ang, M.L.; Zainul Rahim, S.Z.; Tan, M.P.; Pethe, K.; Alonso, S. Urease activity represents an alternative pathway for Mycobacterium tuberculosis nitrogen metabolism (2012), Infect. Immun., 80, 2771-2779.
[Yang 2014] Yang, Y.; Kang, Z.; Zhou, J.; Chen, J.; Du, G. High-level expression and characterization of recombinant acid urease for enzymatic degradation of urea in rice wine (2014), Appl. Microbiol. Biotechnol., 99, 301-308.
[Zhang 2016] Zhang, Q.; Zha, X.; Zhou, N.; Tian, Y. Preparation of crosslinked enzyme aggregates (CLEAs) of acid urease with urethanase activity and their application (2016), J. Basic Microbiol., 56, 422-431 .
[Liu 2017] Liu, X.; Zhang, Q.; Zhou, N.; Tian, Y. Expression of an acid urease with urethanase activity in E. coli and analysis of urease gene (2017), Mol. Biotechnol., 59, 84-97 .